Organism: Homo sapiens
Source: miRTarBase
Content: experimentally tested microRNA to target interactions; genes are those of the organism named

Weak evidence from HITS-CLIP, PMID 19536157 (5):
- COL19A1 (collagen type XIX alpha 1 chain)
- CSTF2T (cleavage stimulation factor subunit 2 tau variant)
- FSTL1 (follistatin like 1)
- HACD4 (3-hydroxyacyl-CoA dehydratase 4)
- TPCN2 (two pore segment channel 2)

Weak evidence from HITS-CLIP, PMID 23313552 (2):
RPF2, CLIP1

Weak evidence from HITS-CLIP, PMID 23824327 (2):
SCUBE3 ZNF587B

Weak evidence from HITS-CLIP, PMID 24906430 (4):
CLIC6, GIMAP1, HPS3, ONECUT3

Weak evidence from HITS-CLIP, PMID 27418678 (2):
- HYCC2 (hyccin PI4KA lipid kinase complex subunit 2)
- SIGMAR1 (sigma receptor chaperone 1)

Weak evidence from PAR-CLIP, PMID 20371350 (5):
ZNF181, HNRNPA3, PIGA, ZBED3, KIAA0232

Weak evidence from PAR-CLIP, PMID 21572407 (6):
- CSRNP3 (cysteine and serine rich nuclear protein 3)
- LPGAT1 (lysophosphatidylglycerol acyltransferase 1)
- MED4 (mediator complex subunit 4)
- PGM3 (phosphoglucomutase 3)
- SLC39A7 (solute carrier family 39 member 7)
- ZNF264 (zinc finger protein 264)

Weak evidence from PAR-CLIP, PMID 22012620 (5):
- EFNB2 (ephrin B2)
- HNRNPA1 (heterogeneous nuclear ribonucleoprotein A1)
- INVS (inversin)
- SLC7A7 (solute carrier family 7 member 7)
- SMOC1 (SPARC related modular calcium binding 1)

Weak evidence from PAR-CLIP, PMID 22100165 (3):
- TRIM5 (tripartite motif containing 5)
- THRB (thyroid hormone receptor beta)
- SDC3 (syndecan 3)

Weak evidence from PAR-CLIP, PMID 22291592 (1):
- FAM76A (family with sequence similarity 76 member A)

Weak evidence from PAR-CLIP, PMID 23446348 (5):
BCL2L13, HDGF, KBTBD8, PIK3CG, SGMS2

Weak evidence from PAR-CLIP, PMID 23592263 (5):
LNPEP, MDM4, MYCBP, TNFAIP1, ZBTB39

Weak evidence from PAR-CLIP, PMID 24398324 (2):
OVOL1, RAB25

Weak evidence from PAR-CLIP, PMID 26701625 (3):
DNAJB14 EIF2S3 CELF1

microRNA: hsa-miR-3689e
